Reaction: Chondroitin sulfate E (GalNAc4,6diS-GlcA), degradation product 5 + H2O = Chondroitin sulfate E (GalNAc4,6diS-GlcA), degradation product 6 + sulfate
Not balanced or not checked.
Compounds:
- Chondroitin sulfate E (GalNAc4,6diS-GlcA), degradation product 5 (MNXM10956; biggM:cs_e_deg5)
- H2O (WATER; mnx:WATER), H2O, charge 0, SMILES [H]O[H]
- Chondroitin sulfate E (GalNAc4,6diS-GlcA), degradation product 6 (MNXM10957; biggM:cs_e_deg6)
- sulfate (MNXM58; chebi:16189), O4S, charge -2, SMILES O=S(=O)([O-])[O-]

The same reaction in each source database:
- BiGG: Chondroitin sulfate E (GalNAc4,6diS-GlcA), degradation product 6 + H+ + Sulfate = Chondroitin sulfate E (GalNAc4,6diS-GlcA), degradation product 5 + H2O H2O

Names: N-acetylgalactosamine-6-sulfatase, lysosomal

Source identifiers: BiGG S6TASE9ly
MetaNetX MNXR104234
